A KEGG ortholog group

Functional classification:
- KEGG Orthology (KO) > Brite Hierarchies > Protein families: signaling and cellular processes > Transporters
- Transporters > Other transporters > Electrochemical potential-driven transporters

The ortholog described above: terminal-alkyne amino-acid exporter
KEGG ortholog K23674
Symbol: besF

Cross-references:
- COG: COG0697
- TC: 2.A.7.3

References:
- Marchand JA et al. Discovery of a pathway for terminal-alkyne amino acid biosynthesis. Nature 567:420-424 (2019) PMID:30867596
